NOD1 and NOD2 signaling pathways in host defense against fungal infection
Cytosolic receptors and signaling in antifungal immunity. Sandra Khau, et al. EMBO J. 2025 Dec;44(24). PMC12705816, F1

During A. fumigatus and C. albicans infections, NOD1 and NOD2 activation triggers the NF-κB pathway and elevates IL-6 and TNF levels in mice. Notably, mice lacking NOD1 or NOD2 exhibit greater resistance to A. fumigatus conidia than wild-type controls. In addition, NOD1 and NOD2 exert an inhibitory effect (red dotted lines) on Dectin-1 expression and A. fumigatus conidia killing. Furthermore, NOD2-mediated sensing of A. fumigatus chitin in conjunction with TLR9 and the Mannose Receptor (MR) induces an anti-inflammatory IL-10 response, thereby fine-tuning the overall immune response. While the specific fungal ligands for NOD1 and NOD2 remain to be confirmed, it is possible that endoplasmic reticulum stress induced by A. fumigatus or C. albicans infection may stimulate NOD1/2 and their downstream signaling pathways

Text mining of the figure suggests these Homo sapiens genes: NOD2, NOD1, TRAF6, TNF, TLR9, MYD88, SYK, XIAP
